Organisms with evidence: Bacillus subtilis subsp. subtilis str. 168, Escherichia coli str. K-12 substr. MG1655, Staphylococcus aureus, Bacillus spizizenii str. W23, Escherichia coli
Source: MetaCyc
The source copy stores no step order; order and directions below are inferred from shared metabolites.

Steps:
1. UDP-N-acetyl-α-D-glucosamine + di-trans,octa-cis-undecaprenyl phosphate => N-acetyl-α-D-glucosaminyldiphospho-ditrans,octacis-undecaprenol + UMP (EC 2.7.8.33)
   enzyme: UDP-N-acetylglucosamine—undecaprenyl-phosphate N-acetylglucosaminephosphotransferase [Bacillus subtilis], encoded by tagO (BSU35530); inhibited by a tunicamycin; located in plasma membrane (sensu Gram-positive Bacteria)
   enzyme: UDP-N-acetylglucosamine—undecaprenyl-phosphate N-acetylglucosaminephosphotransferase [Escherichia coli], encoded by rfe (b3784); cofactors: Mg2+; activated by CHAPS; inhibited by a tunicamycin; located in inner membrane (sensu Gram-negative Bacteria), cell wall (sensu Gram-negative Bacteria)
   enzyme: UDP-N-acetylglucosamine—undecaprenyl-phosphate N-acetylglucosaminephosphotransferase [Staphylococcus aureus], encoded by tarO (X5EH87); inhibited by a tunicamycin
   enzyme: undecaprenyl-phosphate N-acetylglucosaminyl 1-phosphate transferase [Bacillus subtilis], encoded by tarO (Q3V4K4); inhibited by a tunicamycin
   enzyme: UDP-N-acetylglucosamine—undecaprenyl-phosphate N-acetylglucosaminephosphotransferase, gene not recorded
   enzyme: UDP-N-acetylglucosamine-undecaprenyl-phosphate N-acetylglucosaminephosphotransferase [Escherichia coli], encoded by wecA
2. UDP-α-D-galactose + N-acetyl-α-D-glucosaminyldiphospho-ditrans,octacis-undecaprenol => β-D-galactosyl-(1→3)-N-acetyl-α-D-glucosaminyl-diphospho-ditrans,octacis-undecaprenol + UDP + H+ (EC 2.4.1.303)
   enzyme: UDP-Gal:alpha-D-GlcNAc-diphosphoundecaprenol beta-(1,3)-galactosyltransferase, gene not recorded
3. GDP-α-D-mannose + β-D-galactosyl-(1→3)-N-acetyl-α-D-glucosaminyl-diphospho-ditrans,octacis-undecaprenol => alpha-D-Man-(1->4)-beta-D-Gal-(1->3)-alpha-D-GlcNAc-PP-Und + GDP + H+ (EC 2.4.1.-)
   enzyme: GDP-mannose:beta-D-Gal-(1,3)-alpha-D-GlcNAc-PP-Und alpha-(1,4)-mannosyltransferase, gene not recorded
4. dTDP-N-acetylviosamine + alpha-D-Man-(1->4)-beta-D-Gal-(1->3)-alpha-D-GlcNAc-PP-Und => beta-D-Qui4NAc-(1->2)-alpha-D-Man-(1->4)-beta-D-Gal-(1->3)-alpha-D-GlcNAc-PP-Und + dTDP + H+ (EC 2.4.1.-)
   enzyme: dTDP-N-acetylviosamine:alpha-D-Man-(1,4)-beta-D-Gal-(1,3)-alpha-D-GlcNAc-PP-Und beta-(1,2)-N-acetylviosaminyl transferase, gene not recorded
5. dTDP-β-L-rhamnose + beta-D-Qui4NAc-(1->2)-alpha-D-Man-(1->4)-beta-D-Gal-(1->3)-alpha-D-GlcNAc-PP-Und => beta-D-Qui4NAc-(1->2)-[alpha-L-Rha-(1->3)]-alpha-D-Man-(1->4)-beta-D-Gal-(1->3)-alpha-D-GlcNAc-PP-Und + dTDP + H+ (EC 2.4.1.-)
   enzyme: dTDP-L-rhamnose:beta-D-Qui4NAc-(1,2)-alpha-D-Man-(1,4)-beta-D-Gal-(1,3)-alpha-D-GlcNAc-PP-Und alpha-(1,3III)-rhamnosyltransferase, gene not recorded
6. beta-D-Qui4NAc-(1->2)-[alpha-L-Rha-(1->3)]-alpha-D-Man-(1->4)-beta-D-Gal-(1->3)-alpha-D-GlcNAc-PP-Und + H+ [out] => beta-D-Qui4NAc-(1->2)-[alpha-L-Rha-(1->3)]-alpha-D-Man-(1->4)-beta-D-Gal-(1->3)-alpha-D-GlcNAc-PP-Und [out] + H+
   enzyme: Escherichia coli O:7 antigen repeat unit flippase, gene not recorded
7. 2 beta-D-Qui4NAc-(1->2)-[alpha-L-Rha-(1->3)]-alpha-D-Man-(1->4)-beta-D-Gal-(1->3)-alpha-D-GlcNAc-PP-Und => Escherichia coli serotype O:7 O antigen + di-trans,octa-cis-undecaprenyl diphosphate + H+ (EC 2.4.99.-)
   enzyme: Escherichia coli O:7 antigen polymerase, gene not recorded
   follows step 5

Genes (4): tagO, rfe, tarO, wecA

Pathway name: Escherichia coli serotype O:7 O antigen biosynthesis

Identifier: PWY-8211
Pathway class: O-Antigen Biosynthesis
Expected taxonomic range: Gammaproteobacteria
